Relations of Homo sapiens H1-5 in PhosphoSitePlus, through Pathway Commons

H1-5 has its phosphorylation controlled by GSK3B [PMID 16377619, 18669648, 19136008, 19609548, 19664995, 19690332 and 17 more].